BRANCO-PRICE_2HS_IP_9HS_IP_UP
Arabidopsis thaliana, PlantGSEA

Increase in both 2HS_IP and 9HS_IP (Table S4 PubmedID:18665916)

Cellular oxygen deprivation (hypoxia/anoxia) requires an acclimation response that enables survival during an energy crisis. To gain new insights into the processes that facilitate the endurance of transient oxygen deprivation, the dynamics of the mRNA translation state and metabolites were quantitatively monitored in Arabidopsis thaliana seedlings exposed to a short (2 h) or prolonged (9 h) period of oxygen and carbon dioxide deprivation and following 1 h of re-aeration. Hypoxia stress and reoxygenation promoted adjustments in the levels of polyribosomes (polysomes) that were highly coordinated with cellular atP content. A quantitative comparison of steady-state and polysomal mRNA populations revealed that over half of the cellular mRNAs were restricted from polysome complexes during the stress, with little or no change in abundance. This selective repression of translation was rapidly reversed upon reoxygenation. Comparison of the adjustment in gene transcripts and metabolites demonstrated that profiling of polysomal mRNAs strongly augments the prediction of cellular processes that are altered during cellular oxygen deprivation. The selective translation of a subset of mRNAs promotes the conservation of atP and facilitates the transition to anaerobic metabolism during low-oxygen stress.

Authors: Liming Lai and Xijin Ge
Collection: Literature

Genes (160):
ACHT5, ACR4, ADH1, AILP1, AlaAT1, ALAAT2, ALDH6B2, ALDH7B4, AOX1A, ASP2, AT1G03610, AT1G04770, AT1G05575, AT1G07870, AT1G10140, AT1G15670, AT1G19530, AT1G20270, AT1G23140, AT1G25550, AT1G26270, AT1G28760, AT1G31130, AT1G33055, AT1G68670,
AT1G72940, AT1G74940, AT1G76600, AT1G78070, AT1G78850, AT1G78860, AT1G79510, AT2G17850, AT2G25735, AT2G31390, AT2G32190, AT2G32210, AT2G36690, AT2G36950, AT2G36970, AT2G37750, AT3G03270, AT3G06170, AT3G10020, AT3G13310, AT3G23170, AT3G26510, AT3G27220, AT3G28480, AT3G29240,
AT3G43540, AT3G61310, AT4G10270, AT4G10790, AT4G17260, AT4G17670, AT4G20830, AT4G27450, AT4G33420, AT4G33560, AT4G34150, AT4G35750, AT4G39675, AT5G10695, AT5G11090, AT5G15120, AT5G19120, AT5G25630, AT5G26200, AT5G38510, AT5G39890, AT5G42050, AT5G42200, AT5G42760, AT5G43450,
AT5G44730, AT5G48540, AT5G51440, AT5G54130, AT5G66985, BCB, BEE1, BGAL4, bHLH093, BTS, C/VIF1, CDPK2, CORI3, CRK3, CRL1, CYP706A1, CYP706A2, DREB2A, ERD6, ERD9, ERF73, ETR2, EXL2, EXO70B1, FMO GS-OX4,
G3Pp1, GDPD2, GID1A, HB1, HBP5, HIR2, HSP90.1, HSPRO2, HXK2, IGMT1, IVD, JAZ3, KAC1, KUP9, LBD41, LPAT4, MCCA, MEE14, MES10, NHL3, NIP2, PAP17, PCR1, PCR2, PFA-DSP4,
PFK6, PGIP1, PHF1, PHI-1, PI4K GAMMA 4, PME1, PMEPCRA, PP2-A11, PYE, RBOHD, RMA3, SKP2A, SOT12, SPS1, SPX1, SPX2, SQD2, SRC2, SRO2, SUS1, SYP122, SZF1, TAA1, TET8, TIL,
TIP, UGE1, UGT74D1, UKL3, WES1, WNK2, WRKY22, WRKY70, XTH18, XTR6
